# CMP-N-acetylneuraminate + GT1b <=> CMP + GQ1balpha
KEGG reaction R05951

Equation:
CMP-N-acetylneuraminate + GT1b <=> CMP + GQ1balpha

Pathways:
Glycosphingolipid biosynthesis - ganglio series (map00604)
Metabolic pathways (map01100)

Orthologs:
N-acetylgalactosaminide alpha-2,6-sialyltransferase (sialyltransferase 7F) (ST6GALNAC6, K03376): human ST6GALNAC6

Comment:
Siat7f
